Candidate Homo sapiens genes, from OCR of the figure and alias matching: FGF8, FGF7, CASP4, FGF9, FGF6, FGF18, FGF17, FGF3, FGF4, CASP3, FGF2, CASP5, CASP6, FGF5, FGF23, FGF11, FGF12, CASP7, FGF10, FGF14, FGF20, FGF21, FGF1, CASP8, CASP12, CASP14, FGF22, CASP2, MAPK1, FGF19, CASP9, CASP1, FGF16, CASP10, FGF13

Caption: Following myectomy injury, Fgf signaling promotes myocyte cell reprogramming and dedifferentiation by activating caspase 3, among others. The known roles of Fgf and our preliminary results () suggest that Fgf may also play a role in the regulation of cell migration and redifferentiation. Fgf signal through the Mek/Erk pathway to activate, at early stages of muscle regeneration, ERK2.
Paper: Fgf regulates dedifferentiation during skeletal muscle regeneration in adult zebrafish. Alfonso Saera-Vila, et al. Cell Signal. ;28(9):1196-1204. PMC4966975, Figure 4
Pathway figure: Fgf regulates dedifferentiation during skeletal muscle regeneration in adult zebrafish
